A KEGG ortholog group

Diseases
* Cytochrome c oxidase (COX) deficiency (H01368)

Functional classification
* KEGG Orthology (KO) > Brite Hierarchies > Protein families: genetic information processing > Mitochondrial biogenesis
* Mitochondrial biogenesis > Mitochondrial quality control factors > Mitochondrial respiratory chain complex assembly factors > Complex-IV assembly factors

Name of this ortholog: protein PET100, animal type
KEGG ortholog K18186
Symbol: PET100

Genes in model organisms
* Homo sapiens (human): PET100
* Mus musculus (house mouse): Pet100
* Drosophila melanogaster (fruit fly): CG14483
* Caenorhabditis elegans (nematode): Y53F4B.14
* Rattus norvegicus (rat): Pet100
* Danio rerio (zebrafish): pet100

References
* Lim SC et al. A founder mutation in PET100 causes isolated complex IV deficiency in Lebanese individuals with Leigh syndrome. Am J Hum Genet 94:209-22 (2014) doi:10.1016/j.ajhg.2013.12.015
